EC 1.3.3.5, bilirubin oxidase (SABIO-RK enzyme)
Other names: bilirubin:oxygen oxidoreductase; bilirubin oxidase M-1
Class: Oxidoreductases > Acting on the CH-CH group of donors > With oxygen as acceptor

Reactions measured:
- O2 + 2 Bilirubin <-> 2 H2O + 2 Biliverdin
- O2 + 2,2'-Azino-bis(3-ethylbenzthiazoline-6-sulfonic acid) <-> 2 H2O + Oxidized 2,2'-azino-bis(3-ethylbenzthiazoline-6-sulfonic acid)
- O2 + 2,6-Dimethoxyphenol <-> 2 H2O + Oxidized donor
- O2 + 2 conjugated Bilirubin <-> 2 H2O + 2 conjugated Biliverdin